enabled by gle1 Drer
Organism: Danio rerio
Type: Gene Ontology causal activity model
Gene products: gle1, mkrn2

Activities:
1. activity of gle1 [genetic interaction, mutant phenotype: PMID 32460013]
   is causally upstream of or within retina layer formation [genetic interaction, mutant phenotype: PMID 32460013]
2. activity of mkrn2 [genetic interaction: PMID 32460013]
   is causally upstream of or within retina layer formation [genetic interaction: PMID 32460013]